(+)-Neomenthyl O-beta-D-glucoside
KEGG compound C04165

Properties:
- Formula: C16H30O6
- Exact mass: 318.2042
- Mol weight: 318.41

Classification:
- Lipids > PR  Prenol lipids > PR01 Isoprenoids > PR0102 C10 isoprenoids (monoterpenes) > PR010209 Menthane monoterpenoids

Cross-references:
- PubChem: 6847
- ChEBI: 27934
- NIKKAJI: J2.747.084J
